Levamisole (INN)
KEGG drug D08114
Also called: Ketrax (TN)

Properties
  Formula: C11H12N2S
  Exact mass: 204.0721
  Mol weight: 204.29

Efficacy
  Anthelmintic

Classification
  Anatomical Therapeutic Chemical (ATC) classification > P ANTIPARASITIC PRODUCTS, INSECTICIDES AND REPELLENTS > P02 ANTHELMINTICS > P02C ANTINEMATODAL AGENTS > P02CE Imidazothiazole derivatives > P02CE01 Levamisole
  Antimicrobials > Antiparasitics > Antinematodal agents > Imidazothiazole derivatives

Comment
  Imidazothiazole derivative
  Same as: C07070
  ATC code: P02CE01
  Chemical structure group: DG01026

Cross-references
  CAS: 14769-73-4
  PubChem: 96024804
  ChEBI: 6432
  LigandBox: D08114
  J-GLOBAL: J8.518I
